Pathway: phospholipid metabolism
Organism: Bordetella pertussis (strain Tohama I / ATCC BAA-589 / NCTC 13251)

Class: Lipid metabolism

Member: Phosphate acyltransferase, gene plsX (BP2444), UniProt Q7VW28, EC 2.3.1.274
  a fatty acyl-[ACP] + phosphate = an acyl phosphate + holo-[ACP] [RHEA:42292]
  Location: Cytoplasm
  Function: Catalyzes the reversible formation of acyl-phosphate (acyl-PO(4)) from acyl-[acyl-carrier-protein] (acyl-ACP). This enzyme utilizes acyl-ACP as fatty acyl donor, but not acyl-CoA.
  Evidence for the pathway: by sequence model
Member: Glycerol-3-phosphate acyltransferase, gene plsY (BP1718), UniProt Q7VXN3, EC 2.3.1.275
  an acyl phosphate + sn-glycerol 3-phosphate = a 1-acyl-sn-glycero-3-phosphate + phosphate [RHEA:34075]
  Location: Cell inner membrane; Multi-pass membrane protein
  Function: Catalyzes the transfer of an acyl group from acyl-phosphate (acyl-PO(4)) to glycerol-3-phosphate (G3P) to form lysophosphatidic acid (LPA). This enzyme utilizes acyl-phosphate as fatty acyl donor, but not acyl-CoA or acyl-ACP.
  Evidence for the pathway: by sequence model
